unsaturated chondroitin disaccharide hydrolase
KEGG ortholog K18581
Symbol: ugl
EC: 3.2.1.180

Reactions catalysed
- 4-Deoxy-beta-D-gluc-4-enuronosyl-(1,3)-N-acetyl-D-galactosamine 6-sulfate + H2O <=> 5-Dehydro-4-deoxy-D-glucuronate + N-Acetyl-D-galactosamine 6-sulfate (R10867)

Functional classification
- KEGG Orthology (KO) > Not Included in Pathway or Brite > Unclassified: metabolism > Enzymes with EC numbers
- Enzymes > 3. Hydrolases > 3.2  Glycosylases > 3.2.1  Glycosidases, i.e. enzymes that hydrolyse O- and S-glycosyl compounds > 3.2.1.180  unsaturated chondroitin disaccharide hydrolase

Cross-references
- CAZy: GH88

References
- Maruyama Y et al. Substrate specificity of streptococcal unsaturated glucuronyl hydrolases for sulfated glycosaminoglycan. J Biol Chem 284:18059-69 (2009) doi:10.1074/jbc.M109.005660
